Type: protein
Organism: Homo sapiens

Targets:
- [this protein] up-regulates the activity of CDON by binding. PMID 12634428
- [this protein] up-regulates the activity of CTNNB1 by binding. PMID 21255999

Regulator: CDH15
Identifier: P55291
Protein name: Cadherin-15